# 4-Chloro-17alpha-methyl-17beta-hydroxy-4-androsten-3-one
KEGG compound C15358
Also called: 4-Chloro-17alpha-methyltestosterone

[Properties]
  Formula: C20H29ClO2
  Exact mass: 336.1856
  Mol weight: 336.89

[Cross-references]
  PubChem: 17396355
  NIKKAJI: J2.242.379G
